pyrimidine deoxyribonucleotides biosynthesis from CTP

9 reactions in ModelSEED biochemistry, ordered through shared intermediates.

1. CTP phosphohydrolase (rxn00408): H2O + CTP => Phosphate + H+ + CDP. EC 3.6.1.15, 3.6.1.5; dG'0 -6.7 +/- 1.5 kcal/mol (dGPredictor)
2. dCDP nucleotidohydrolase (rxn01221): H2O + dCDP => Phosphate + H+ + dCMP. EC 3.6.1.12, 3.6.1.6; dG'0 -6.5 +/- 1.5 kcal/mol (dGPredictor)
3. dCMP aminohydrolase (rxn01217): H2O + H+ + dCMP => NH3 + dUMP. EC 3.5.4.12; dG'0 -6.1 +/- 0.6 kcal/mol (eQuilibrator)
4. 5,10-Methylenetetrahydrofolate:dUMP C-methyltransferase (rxn01520): 5-10-Methylenetetrahydrofolate + dUMP => dTMP + Dihydrofolate. EC 2.1.1.45
5. ATP:dTMP phosphotransferase (rxn01513): ATP + dTMP <=> ADP + dTDP. EC 2.7.4.12, 2.7.4.13, 2.7.4.9; dG'0 -0.2 +/- 0.0 kcal/mol (openTECR)
6. ATP:dTDP phosphotransferase (rxn01512): ATP + dTDP <=> ADP + TTP. EC 2.7.4.6; dG'0 -0.3 +/- 1.5 kcal/mol (dGPredictor)
7. ATP:dCDP phosphotransferase (rxn01673): ATP + dCDP <=> ADP + dCTP. EC 2.7.4.6; dG'0 -0.3 +/- 1.5 kcal/mol (dGPredictor)
8. CDPREDUCT-RXN.c (rxn19277): H2O + dCDP + Ox-Thioredoxin <=> CDP + Red-Thioredoxin. EC 1.17.4.1
9. unnamed reaction (rxn47426): dUMP + METHYLENE-THF-GLU-N <=> dTMP + DIHYDROFOLATE-GLU-N. EC 2.1.1.45

Classes: Pyrimidine Nucleotide Salvage; Pyrimidine Nucleotide Biosynthesis; Nucleoside and Nucleotide Biosynthesis; Metabolic Clusters